Organism: Homo sapiens
Source: HPMR, functional category of intercellular communication
Parent category: receptor

Members (5):
- TNFRSF11A, TNFRSF11B, TNFRSF21, TNFRSF6B, TNFRSF8

Category: tnr8 tnf ngf